Melanoma
KEGG disease H00038
Category: Cancer

Melanoma is a form of skin cancer that has a poor prognosis and which is on the rise in Western populations. Melanoma arises from the malignant transformation of pigment-producing cells, melanocytes. The only known environmental risk factor is exposure to ultraviolet (UV) light and in people with fair skin the risk is greatly increased. Melanoma pathogenesis is also driven by genetic factors. Oncogenic NRAS mutations activate both effector pathways Raf-MEK-ERK and PI3K-Akt. The Raf-MEK-ERK pathway may also be activated via mutations in the BRAF gene. The PI3K-Akt pathway may be activated through loss or mutation of the inhibitory tumor suppressor gene PTEN. These mutations arise early during melanoma pathogenesis and are preserved throughout tumor progression. Melanoma development has been shown to be strongly associated with inactivation of the p16INK4a/cyclin dependent kinases 4 and 6/retinoblastoma protein (p16INK4a/CDK4,6/pRb) and p14ARF/human double minute 2/p53 (p14ARF/HMD2/p53) tumor suppressor pathways. MITF and TP53 are implicated in further melanoma progression.

## Genes
- (CMM2) CDKN2A (cyclin dependent kinase inhibitor 2A)
- (CMM3) CDK4 (cyclin dependent kinase 4)
- (CMM5) MC1R (melanocortin 1 receptor)
- (CMM6) XRCC3 (X-ray repair cross complementing 3)
- (CMM8) MITF (amplification) (melanocyte inducing transcription factor)
- (CMM9) TERT (telomerase reverse transcriptase)
- (CMM10) POT1 (protection of telomeres 1)
- BRAF (B-Raf proto-oncogene, serine/threonine kinase)
- STK11 (serine/threonine kinase 11)
- NRAS (NRAS proto-oncogene, GTPase)
- PTEN (phosphatase and tensin homolog)
- TP53 (tumor protein p53)

## Networks
- Melanoma (nt06268)
- Double-strand break repair (nt06506)
- Telomere length regulation (nt06510)

## Drugs
- Dacarbazine
- Vemurafenib (BRAF mutation positive)
- Dabrafenib mesylate (BRAF mutation positive)
- Encorafenib (BRAF mutation positive)
- Trametinib dimethyl sulfoxide (BRAF mutation positive)
- Cobimetinib fumarate (BRAF mutation positive)
- Binimetinib (BRAF mutation positive)
- Nivolumab
- Pembrolizumab
- Pembrolizumab and berahyaluronidase alfa
- Atezolizumab
- Ipilimumab
- Nivolumab and relatlimab
- Talimogene laherparepvec
- Lifileucel (BRAF V600 mutation positive)
- Tebentafusp (HLA-A*02:01 positive)
- Interferon alfa-2b
- Peginterferon alfa-2b
- Aldesleukin

## Disease pathway maps
- Melanoma (hsa05218)

## Parent group
- Solid tumor

## Subgroups
- Cutaneous malignant melanoma (CMM)

## Classification
- Human diseases in ICD-11 classification > 02 Neoplasms > Malignant neoplasms, except primary neoplasms of lymphoid, haematopoietic, central nervous system or related tissues > Malignant neoplasms, stated or presumed to be primary, of specified sites, except of lymphoid, haematopoietic, central nervous system or related tissues > Malignant neoplasms of skin > 2C30  Melanoma of skin
- Pathway-based classification of diseases > Replication, repair and transcription > nt06510  Telomere length regulation
- Pathway-based classification of diseases > Replication, repair and transcription > nt06506  Double-strand break repair
- Pathway-based classification of diseases > Signal transduction > nt06526  MAPK signaling
- Tumor markers [br08442.html]
- Cancer-associated carbohydrates [br08441.html]

## Cross-references
- ICD-11: 2C30
- MeSH: D008545
- OMIM: 613099 613972 615134 155600 155601 609048 614456 615848

## References
- Miller AJ and Mihm MC Jr. Melanoma. N Engl J Med 355:51-65 (2006) doi:10.1056/NEJMra052166
- Tsai KY and Tsao H. The genetics of skin cancer. Am J Med Genet C Semin Med Genet 131C:82-92 (2004) doi:10.1002/ajmg.c.30037
- Kannengiesser C et al. New founder germline mutations of CDKN2A in melanoma-prone families and multiple primary melanoma development in a patient receiving levodopa treatment. Genes Chromosomes Cancer 46:751-60 (2007) PMID:17492760 [CDKN2A]
- Molven A et al. A large Norwegian family with inherited malignant melanoma, multiple atypical nevi, and CDK4 mutation. Genes Chromosomes Cancer 44:10-8 (2005) PMID:15880589 [CDK4]
- Landi MT et al. MC1R germline variants confer risk for BRAF-mutant melanoma. Science 313:521-2 (2006) PMID:16809487 [MC1R]
- Winsey SL et al. A variant within the DNA repair gene XRCC3 is associated with the development of melanoma skin cancer. Cancer Res 60:5612-6 (2000) PMID:11059748 [XRCC3]
- Bertolotto C et al. A SUMOylation-defective MITF germline mutation predisposes to melanoma and renal carcinoma. Nature 480:94-8 (2011) PMID:22012259 [MITF]
- Huang FW et al. Highly recurrent TERT promoter mutations in human melanoma. Science 339:957-9 (2013) PMID:23348506 [TERT]
- Robles-Espinoza CD et al. POT1 loss-of-function variants predispose to familial melanoma. Nat Genet 46:478-481 (2014) PMID:24686849 [POT1]
- Gray-Schopfer VC et al. The role of B-RAF in melanoma. Cancer Metastasis Rev 24:165-83 (2005) PMID:15785879 [BRAF]
- Guldberg P et al. Somatic mutation of the Peutz-Jeghers syndrome gene, LKB1/STK11, in malignant melanoma. Oncogene 18:1777-80 (1999) PMID:10208439 [STK11]
- Greene VR et al. Frequencies of NRAS and BRAF mutations increase from the radial to the vertical growth phase in cutaneous melanoma. J Invest Dermatol 129:1483-8 (2009) PMID:19037234 [NRAS BRAF]
- Birck A et al. Mutation and allelic loss of the PTEN/MMAC1 gene in primary and metastatic melanoma biopsies. J Invest Dermatol 114:277-80 (2000) PMID:10651986 [PTEN]
